# RLM1 regulon

Organism: Saccharomyces cerevisiae S288c
Source: YEASTRACT+
Targets: 1081 genes: 212 with DNA binding evidence, 926 with expression evidence, 57 with both
Sign: positive means that the factor raises the gene's expression

lacZ - wt vs mutant promoter sequence (direct evidence; Terashima 2000, PMID 11016834). Strain YPH499. Condition: 5 microg/mL doxycycline. Genes positively regulated (3):
PST1, CWP1, NCW2

Chip-on-chip (direct evidence; Harbison 2004, PMID 15343339). Strain S288c. Genes bound (1):
YDR210C-D

Chip-on-chip (direct evidence; Workman 2006, PMID 16709784). Strain S288c. Genes bound (7):
APQ12, PIR5, HSP150, CWP1, CCW12, HOG1, MID2

ChIP (direct evidence; Becerra 2011, PMID 21326366). Strain S288c. Condition: YPD medium; mid-log phase. Genes bound (4):
SLT2, KDX1, SNF2, SGF11

ChIP (direct evidence; Sanz 2012, PMID 22621902). Strain S288c. Condition: Congo red. Genes bound (1):
MLP1

ChIP (direct evidence; García 2016, PMID 26933180). Strain S288c. Condition: YPD 30.C + 30 microg/ml Congo Red (3 hours). Genes bound (2):
SLT2, RLM1

ChIP (direct evidence; Sanz 2018, PMID 30343693). Strain BY4741. Condition: YP medium 2% glucose + Congo Red (30 microg/ml for 3 h). Genes bound (1):
MLP1

ChIP (direct evidence; PMID 38604529). Strain BY4141. Condition: SD medium. Genes bound (3):
PIR3, SRL3, MLP1

ChIP (direct evidence; PMID 38604529). Strain BY4141. Condition: SD medium + Congo Red. Genes bound (3):
PIR3, SRL3, MLP1

Chip-on-chip (direct evidence; Lee 2002, PMID 12399584). Strain S288c. Condition: YPD medium; mid-log phase. Genes bound (108):
ICS2, YCL065W, YCR018C-A, MAK32, SLM5, MPH2, SOR2, HXT15, MTF2, BSC1, RMD1, YDR042C, IPT1, RAD55, SED1, CSN9, GIC2, VPS74, FRQ1, SPS2, AGE1, RBA50, RMD6, RML2, YEF1,
IRC22, MNN1, AGP3, YGL260W, YPS5, DSD1, YGL159W, RCK1, NNF2, TPO2, CRH1, CRM1, MGA1, YHL042W, YHL041W, WSC4, DSE2, EGD2, SIM1, POG1, RPI1, GVP36, APQ12, PIR5, HSP150,
CIS3, RPA34, YJL107C, SET4, PAM16, YJR157W, HXT16, SOR1, COS9, COY1, KDX1, CWP2, CWP1, LHS1, NFU1, PXL1, SRL3, FLO10, CCW12, YLR111W, RNH203, CLB4, ECM38, EXG1, CHS5,
MID2, SPO77, CCW14, BER1, YRF1-4, TSL1, SEC59, BUD22, FAA4, PCL1, RPL9B, PYP1, LYS9, PAU20, YOL160W, CSS3, TAT2, ASE1, YOR314W, MSC6, YPR195C, SGE1, YAR053W, MUM2, ECM19,
NFT1, YKR104W, SNR190, SNR37, SNR57, YNCD0021C, YNCG0008W, YNCK0010W

Chip-on-chip (direct evidence; Harbison 2004, PMID 15343339). Strain S288c. Condition: YPD medium; mid-log phase. Genes bound (60):
AMN1, YCR018C-A, MAK32, SOR2, HXT15, IPT1, SNF11, SED1, AFR1, GIC2, YDR417C, RAD30, AGE1, API2, RML2, UTR2, IRC22, MNN1, YPS5, RCK1, CRH1, YHL041W, SBP1, RPC10, EGD2,
MDM31, POG1, APQ12, HSP150, CIS3, RPA34, PRM10, YJL107C, IME2, HXT16, SOR1, CWP1, SRL3, CCW12, YLR111W, RNH203, EXG1, MID2, FKS1, CCW14, YLR463C, YLR465C, YRF1-5, TUB3, SEC59,
BUD22, SUN4, LYS9, ASE1, SFG1, GDS1, MUM2, NFT1, YER138C, YDR210C-D

ChIP-exo (direct evidence; Rossi 2021, PMID 33692541). Strain BY4741. Condition: YPD medium, 25.C. Genes bound (107):
CYC8, TEF2, SMP1, THI2, SOR2, HXT15, PSA1, GAL3, SNQ2, PST1, IPT1, SNF11, RAD55, SED1, YAP6, SWM1, GIC2, APT2, SSN2, YHP1, PPN1, AGE1, API2, SNA2, GLY1,
IES6, UTR2, ANP1, UTR5, HYP2, MIT1, TIR1, ARB1, PHM8, LSM5, YER158C, BRP1, CRH1, TDH3, BGL2, UPA1, YHL041W, RIM101, IMA3, CCT2, SIM1, POG1, PRM5, SGA1, RGI2,
VHR1, HXT9, HSP150, CIS3, FAR1, DAS1, PRM10, IME2, TDH2, HXT16, SOR1, YKL097C, CWP2, CWP1, YKR041W, UTH1, SRL3, ESL2, PCK1, PUF3, YEH1, CCW12, HOG1, ECM38, EXG1,
CHS5, MID2, FKS1, ILV5, CCW14, NAT4, MOT3, YMR122C, NCW1, GID8, YMR320W, CHS1, RPL9B, HXT17, MAN2, HXT11, SHR5, ZEO1, ATG40, PDR5, ENV9, SRL1, GUP2, TEF1, YBL044W,
ECM13, YBL029C-A, ECM19, YDR524C-B, COA2, SPO24, YDR524W-C

Northern blot - wt vs TF mutant (indirect evidence; Jung 1999, PMID 10594829). Strain EG123. Condition: Cells grown to mid-log phase in raffinose-containing medium, then shifted to galactose-containing medium for 4 h. Genes positively regulated (18):
PST1, SED1, CTT1, CRH1, BGL2, SLT2, SPS100, PRM5, SEC28, HSP150, CIS3, PIR1, PIR3, MLP1, NCW2, FKS1, CCW14, YNL058C

Northern blot - wt vs TF mutant (indirect evidence; Jung 1999, PMID 10594829). Strain EG123. Condition: Cells grown to mid-log phase in YEPD, shifted from 23C to 39C. Genes positively regulated (13):
PST1, SED1, GSC2, CRH1, BGL2, HSP150, CWP1, MLP1, NCW2, FKS1, CCW14, YNL058C, CHS3

Northern blot - wt vs TF mutant (indirect evidence; Jung 1999, PMID 10594829). Strain EG123. Condition: Cells grown to mid-log phase in raffinose-containing medium, then shifted to galactose-containing medium for 4 h. Genes negatively regulated (1):
FIT2

lacZ - wt vs TF mutant (indirect evidence; Terashima 2000, PMID 11016834). Strain YPH499. Condition: 5 microg/mL doxycycline. Genes positively regulated (1):
NCW2

Northern blot - wt vs TF mutant (indirect evidence; Hahn 2002, PMID 11923319). Strain S288c. Condition: Heat shock. Genes positively regulated (2):
SLT2, PTP2

Northern blot - wt vs TF mutant (indirect evidence; Hahn 2002, PMID 11923319). Strain S288c. Condition: Osmotic stress. Genes positively regulated (2):
SLT2, PTP2

Northern blot - wt vs TF mutant (indirect evidence; Hahn 2002, PMID 11923319). Strain S288c. Condition: oxidative stress. Genes positively regulated (2):
SLT2, PTP2

Northern blot - wt vs TF mutant (indirect evidence; Reinoso-Martín 2003, PMID 14665455). Strain S288c. Condition: exposure to the antifungal drug caspofungin. Genes positively regulated (3):
SLT2, HSP150, CWP1

Microarray analysis - wt vs TF mutant (indirect evidence; García 2004, PMID 14739279). Strain S288c. Genes regulated, sign not stated (1):
MLP1

lacZ - wt vs TF mutant (indirect evidence; Bermejo 2008, PMID 18184748). Strain S288c. Condition: YPD medium; mid-log phase. Genes positively regulated (1):
CRH1

lacZ - wt vs TF mutant (indirect evidence; Bermejo 2008, PMID 18184748). Strain S288c. Condition: Zymolyase. Genes positively regulated (1):
CRH1

lacZ - wt vs TF mutant (indirect evidence; Ma 2008, PMID 18310357). Strain S288c. Condition: Calcofluor white. Genes positively regulated (1):
NAG1

lacZ - wt vs TF mutant (indirect evidence; Shaner 2008, PMID 18478233). Strain S288c. Condition: Yeast strains were grown to mid-log phase (OD600» 0.6) at 30°C and ß-galactosidase activity assayed after a 1.5 h heat shock at 37°C. Genes positively regulated (1):
PST1

Northern blot - wt vs TF mutant (indirect evidence; Nunez 2008, PMID 18842580). Strain SHY933. Condition: 75 microm inositol medium (0 h) and shifted to 1 mm choline medium for 3.5 h. Genes positively regulated (4):
INO1, MLP1, YPR078C, KAR2

lacZ - wt vs TF mutant (indirect evidence; García 2009, PMID 19234305). Strain BY4741. Condition: YPD or SD 0.8 unit/ml zymolyase for 3 h. Genes positively regulated (4):
SED1, AFR1, CWP1, MLP1

Microarray analysis - WT vs TF Deletion (indirect evidence; Reimand 2010, PMID 20385592). Strain BY4741; S288C; R1158. Condition: Standard YPD conditions Dataset ewxtracted from The Longhorn Array Database (LAD). Transcription factor gene deletion. Genes negatively regulated (27):
PHO5, BPH1, CYK3, POL3, PST1, ARP10, SXM1, ZRT1, YGR107W, VTH2, SMT1, DAL5, CWP1, TFA2, YLR112W, YLR124W, ASP3-1, ASP3-2, ASP3-3, ASP3-4, YLR161W, YNR066C, SMF1, AIM39, SHE1,
CHS3, UBP14

Microarray analysis - WT vs TF Deletion (indirect evidence; Reimand 2010, PMID 20385592). Strain BY4741; S288C; R1158. Condition: Standard YPD conditions Dataset ewxtracted from The Longhorn Array Database (LAD). Transcription factor gene deletion. Genes positively regulated (31):
HMO1, YDR209C, YEL023C, YFR006W, OCH1, TPC1, COX6, INP51, YJL202C, NCA3, SPC1, YNK1, ATP7, ICT1, YLR101C, GSY2, YLR294C, TOS6, PCL1, YNL276C, MIC27, PAU6, GRE2, YOL150C, WHI2,
SNF2, SCP1, HHO1, RLM1, TIP1, ALY2

Microarray analysis - wt vs TF mutant (indirect evidence; Reimand 2010, PMID 20385592). Strain S288c. Condition: YPD medium; mid-log phase. Genes positively regulated (1):
YEL075W-A

Microarray analysis - WT vs TF Deletion (indirect evidence; Becerra 2011, PMID 21326366). Strain FY73. Condition: Grown in YPD (1% yeast extract, 2% bactopeptone, 2% dextrose) at 30 °C until the cultures reached OD600 = 0.8 (exponential growth phase). Transcription factor gene deletion. Genes positively regulated (17):
YBR134W, CHL4, YDR544C, YEL074W, YHR217C, YJR115W, PDC1, CBF5, YNL338W, SNF2, YOR309C, NOP58, YPL197C, SGF11, ELC1, NHP6A, YBL109W

Microarray analysis - WT vs TF Deletion (indirect evidence; Becerra 2011, PMID 21326366). Strain FY73. Condition: Grown in YPD (1% yeast extract, 2% bactopeptone, 2% dextrose) at 30 °C until the cultures reached OD600 = 0.8 (exponential growth phase). Transcription factor gene deletion. Genes negatively regulated (3):
COX5B, UBI4, TUF1

RT-PCR - wt vs TF mutant (indirect evidence; Lissina 2011, PMID 22028670). Strain S288c. Condition: cantharidin treatment. Genes positively regulated (1):
CRG1

Microarray analysis - wt vs TF mutant (indirect evidence; Sanz 2012, PMID 22621902). Strain S288c. Condition: Congo red. Genes negatively regulated (5):
SRO9, HMS2, APE1, MAE1, YJR151W-A

Microarray analysis - wt vs TF mutant (indirect evidence; Sanz 2012, PMID 22621902). Strain S288c. Condition: YPD medium; mid-log phase. Genes positively regulated (6):
BSC1, PRM6, ARG7, ARK1, ARG1, RRT15

Microarray analysis - WT vs TF Deletion (indirect evidence; Sanz 2012, PMID 22621902). Strain BY4741. Condition: Grown overnight in YPD liquid media at 220 rpm and 24°C to an OD600 ~ 0.8–1. The culture was refreshed to OD600 = 0.2 in YPD, grown for an additional 2 h. Transcription factor gene deletion. Genes negatively regulated (13):
MOR1, YEL075C, FIR1, ALD5, IES1, RSC8, EDC1, PMT6, GAT4, SLX4, BRE5, PLB3, QDR3

Microarray analysis - wt vs TF mutant (indirect evidence; Sanz 2012, PMID 22621902). Strain S288c. Condition: YPD medium; mid-log phase. Genes negatively regulated (1):
YNL034W

Northern blot - wt vs TF overexpression (indirect evidence; Chang 2013, PMID 23660188). Strain S288c. Condition: mid-log phase. Genes positively regulated (1):
RCK1

GFP - wt vs TF mutant (indirect evidence; Gutin 2015, PMID 26446933). Strain S288c. Condition: Log phase. Genes positively regulated (1):
HSP12

lacZ - wt vs TF mutant (indirect evidence; Piccirillo 2015, PMID 26510787). Strain S288c. Condition: 6-day spots on YNA-2 plates. Genes positively regulated (2):
IME2, IME1

RT-PCR - wt vs TF mutant (indirect evidence; Chakrabortee 2016, PMID 27693355). Strain S288c. Condition: YPD. Genes positively regulated (1):
GPD1

RT-PCR - wt vs TF mutant (indirect evidence; Mizuno 2018, PMID 30166606). Strain W303-derivatives. Condition: 4mM dithiothreitol. Genes positively regulated (1):
PTP2

RT-PCR - wt vs TF mutant (indirect evidence; Mizuno 2018, PMID 30166606). Strain W303-derivatives. Condition: 2microg/ml tunicamycin. Genes positively regulated (1):
PTP2

lacZ - wt vs TF mutant (indirect evidence; Sanz 2018, PMID 30343693). Strain BY4741. Condition: YP medium 2% glucose + Congo Red (30 microg/ml for 3 h). Genes positively regulated (1):
MLP1

Microarray analysis - wt vs TF mutant (indirect evidence; García 2004, PMID 14739279). Strain S288c. Condition: Congo red. Genes positively regulated (173):
PHO3, PHO5, KTA1, ATG22, RBK1, COP1, RPS16B, PSA1, SLC1, GPD1, PST1, TPS2, SED1, AFR1, SLU7, DOP1, HTA1, EXG2, YDR262W, GIC2, ARO10, RPL12B, ITR1, YEL074W, PRB1,
PCM1, UTR2, FIR1, HIS1, GPP2, SPI1, CAK1, HSP12, RPL2A, COX4, ARI1, PNC1, RPL24A, PMA1, STF2, ASK10, ECL1, RTS3, TRS65, CRH1, BGL2, SLT2, RTC3, HXT1, PAL2,
SBE22, GRE3, DSE2, PPX1, CRG1, PHO12, RPL16A, SIM1, PRM5, YIL108W, GPP1, YKE4, YIR020C, GTT1, TOH1, FMP33, HSP150, CIS3, FBP26, NCA3, PRM10, NUP85, MIR1, LOT5, KKQ8,
PIR1, PIR3, KDX1, SLD2, GFA1, CWP1, YET1, MET14, VPS1, OSH6, PRY2, PLN1, YSR3, KTR2, TFA2, SRL3, PUF3, AFB1, PDC1, RPL10, YPS1, YPS3, TFS1, NCW2, EXG1,
TMA10, MID2, VRP1, FKS1, ADE13, ELO3, SWC7, CCW14, VIP1, PUN1, YML131W, ERO1, PHO84, DDR48, YMR173W-A, SIP18, ADD37, CLN1, DFG5, GSR1, YMR315W, RPL18B, TOS6, RIM21, MSB3,
YNL208W, CHS1, RPS3, RPL9B, SUN4, YNL058C, MSG5, CIT1, YNR065C, PAU6, GRE2, SMF1, ADH1, DDR2, CMK2, TIR2, PEP12, RPL3, PIN2, PDR5, PNS1, ULS1, DED1, PTP2, ABP140,
SRL1, MCH5, RPL20B, ALD4, FAS2, ALG5, FLC1, SVS1, RLM1, YPL088W, SUR1, AIM45, THI22, KRE6, FLC2, ATG8, YBL055C, ECM13, RCR1, CHS3, RPL4A, YBR071W, YCL074W

Microarray analysis - wt vs TF mutant (indirect evidence; Capaldi 2008, PMID 18931682). Strain S288c. Condition: YPD medium + 0,4M KCl (salt stress). Genes negatively regulated (94):
PHO3, PHO5, ENP1, KRR1, PWP2, HO, NHP2, NOP14, SYO1, MAK21, RRP8, ARX1, PHM6, BFR2, UTP4, ESF1, HPT1, PUF6, NUG1, ALD5, NSA2, ROK1, DBP3, NOP7, ENP2,
EFG1, PXR1, CIC1, SSF1, PHO12, FAF1, RPA34, ALB1, UTP10, LIA1, EBP2, LTV1, UTP11, DHR2, MRT4, TRM2, RPF2, SRP40, DRS1, RLP24, PWP1, NOP56, DBP9, INA1, PHO84,
PLB2, ERB1, RRB1, RRP5, KRI1, RPA49, IPI3, NOP13, YNL162W-A, AAH1, KRE33, NOP15, NOP2, RLP7, NOG2, TRM11, ZEO1, BRX1, UTP23, RKI1, PNO1, NOC2, RRS1, YOR309C, NOP58,
SFG1, RPA43, RPA190, NIP7, NAN1, NOG1, NOP4, RRP12, RPA135, MRD1, NOC4, MAK16, PHO11, TOD6, URA7, YBL028C, UTP20, MTR4, HCA4

Microarray analysis - wt vs TF mutant (indirect evidence; Capaldi 2008, PMID 18931682). Strain S288c. Condition: YPD medium + 0,4M KCl (salt stress). Genes positively regulated (118):
YBR116C, TKL2, TPS1, RTC2, SSE2, YPC1, OM14, GLK1, HBT1, FMP45, PRR2, RTN2, YDL199C, YDL124W, TMA17, DIA3, GPD1, GPM2, MLG1, CPP3, FMP16, TPS2, HSP42, GRX2, STL1,
CYC7, PIC2, GPP2, RGI1, YER079W, SPI1, HSP12, IGD1, HXK1, PNC1, STF2, NQM1, FMP48, GID10, CTT1, MPC3, SOL4, GND2, VMR1, AIM17, YHR033W, RTC3, HXT5, GRE3, ARO9,
SPS100, OM45, SDP1, FMP33, PRM10, YJL107C, PIR3, NNR2, MCR1, CWP1, MBR1, YKL091C, UGP1, NFG1, GID11, TFS1, HMX1, SYM1, YLR252W, BOP2, DCS1, YML131W, MSC1, TSL1, DAK1,
CYB2, GLO1, YMR090W, PGM2, SPG4, ALD3, DDR48, YMR173W-A, SIP18, YMR196W, GAD1, SNO4, GOR1, YTP1, YNL195C, YNL194C, YGP1, YPT53, YNL092W, ATO2, YNR014W, EGO4, YOL153C, GRE2, PHM7,
DDR2, GCY1, BAG7, PNS1, DCS2, PUT4, ALD4, YPL247C, USV1, GRE1, FMP40, LSP1, GPH1, GDB1, BDH2, HSP26, YBR085C-A, GIP2

Microarray analysis - WT vs TF Deletion (indirect evidence; Sanz 2012, PMID 22621902). Strain BY4741. Condition: Grown overnight in YPD liquid media at 220 rpm and 24°C to an OD600 ~ 0.8–1. The culture was refreshed to OD600 = 0.2 in YPD, grown for an additional 2 h. Transcription factor gene deletion. Genes positively regulated (73):
YBR090C, YSW1, KRR1, YCL042W, MRX19, SIR2, HOM2, URA3, MMS21, YER034W, FCY21, PET122, RPH1, HXT10, RRT5, YGL262W, MIG2, SIP2, GID10, YGR079W, GND2, ZUO1, YHL026C, SGA1, RNR3,
MET30, IRR1, YVH1, NRE1, URB2, YUH1, CPA2, STE3, OSI1, IRS4, YKR041W, SED5, AFB1, DIC1, LUG1, PGA3, CAT2, VBA1, SKP2, BNI1, AAH1, THO2, KRE33, GCD10, MSG5,
YNL033W, PPM2, AFI1, ARP8, FSF1, YTM1, CPA1, KRE5, SAM3, RLM1, YPL068C, MDM36, KIN3, SEF1, URA7, HMT1, RFC5, SDH9, YHR213W-A, YLR154C-H, MIP6, YBL101W-A, YBL008W-A

Microarray analysis - wt vs TF mutant (indirect evidence; Sanz 2012, PMID 22621902). Strain S288c. Condition: Congo red. Genes positively regulated (232):
TKL2, RTC2, SSE2, COS111, PCS60, VVS1, SHG1, SAF1, PCA1, ATG22, FUS1, SLM5, ATG15, SSK22, GIT1, YCR099C, EMA35, YCR101C, PAU3, SOR2, THI13, GYP7, YCX1, UGX2, ATG9,
STF1, TMA17, YDL057W, KNH1, NTH1, CPP3, PST1, FMP16, AFR1, ADR1, AMD2, YDR249C, ATP22, SDH6, MFA1, PEX29, IRC4, DSF1, SOM1, PCM1, PAU2, GLC3, PHM8, MEI4, RGI1,
MRX1, SPI1, YER158C, DDI3, AGP3, HSP12, HXK1, COS12, YGL258W-A, YGL230C, ARI1, AMS1, GPG1, ARO5, VIR1, STF2, MTL1, GSC2, YGR067C, ROM1, ASK10, GPC1, TRS65, CRH1, RTA1,
AMA1, SOL4, DFP4, SPO11, STP2, SLT2, YHR033W, PPE1, RTC3, PAL2, YHR138C, CRG1, PRM5, SDP1, YIL108W, PFK26, FYV10, HOP1, YIL055C, PRM2, ATG45, YKE4, EGH1, MET28, DAL4,
YPS6, YIR042C, FMP33, PIR5, YJL132W, NCA3, PRM10, YJL107C, CHS6, MHO1, MET3, HUL4, PGU1, YJR154W, PIR3, YKL162C, KDX1, DGR2, YKL107W, GFA1, CWP1, MBR1, YKL091C, MSN4, PLN1,
FMP46, ECM4, SRL3, PCK1, UBP11, NFG1, YPS3, DCN1, SLS1, PUT1, GID11, PCD1, TAG1, IDP2, TFS1, NCW2, SYM1, BOP2, ATG39, MSC1, NGL3, TSL1, CYB2, YPK2, PGM2,
SPG4, SHH3, ALD3, ALD2, PAI3, ADD37, GYL1, YMR196W, DFG5, YMR315W, RIM21, MSB3, PRM1, ATG2, ATG4, SPS19, NNR1, CHS1, YNL115C, YNL058C, SPO1, CIT1, AGA1, BIO4, BIO3,
YNR065C, YNR066C, YOL163W, SMF1, MSB4, PHM7, ATG34, SDH5, DDR2, SIL1, ATX2, IAH1, DCS2, LAS17, PEX27, PTP2, MCH5, ALD4, PBI1, FMP40, FLC1, TRE1, SPT14, RNY1, GDE1,
YPL088W, MUK1, HTC1, LEE1, OAZ1, ATH1, YPR127W, GPH1, MET16, HPA2, FLC2, FRT2, ATG8, PRX1, UGA2, DSF2, CHS3, FIG1, GIP1, REG2, YBR071W, HSP26, PRY1, MPM1, IKS1,
YCL012C, YGR109W-B, YGR109W-A, YIL082W-A, YMR315W-A, YGR174W-A, MIN6

Microarray analysis - WT vs TF Deletion (indirect evidence; Sanz 2012, PMID 22621902). Strain BY4741. Condition: Grown overnight in YPD liquid media at 220 rpm and 24°C to an OD600 ~ 0.8–1. The culture was refreshed to OD600 = 0.2 in YPD, grown for an additional 2 h in the presence of 30 µg/ml of Congo Red. Transcription factor gene deletion. Genes positively regulated (237):
MRPS9, NTC20, MET8, ALG7, PAU24, YCL001W-B, MRPL32, RBP95, HMRA2, SNF3, CDC9, CRD1, SRP14, SUB2, RXT3, MTF2, ARP2, ERP3, KCS1, MLG1, GRX3, FOB1, PDS1, APC4, VBA4,
SWF1, RUB1, GIR2, CBS2, TCP1, GTB1, HTB1, EXG2, BFR2, PAL1, VPS74, LSM6, MRP20, RRP17, SNX41, YDR476C, GIN4, EUG1, HPA3, TIM9, EDC3, GPA2, YEN1, YOS1, SSA4,
SWI4, LAM5, RSC8, PDE1, CSE1, SPT16, CEG1, NSA1, MLC1, PRM8, PNC1, MPO1, YGR054W, GID10, FHN1, TRX2, ZPR1, TNA1, YGR266W, TAF1, RTT102, BGL2, ERV29, IMA1, MAL13,
YHL042W, MUP3, DUR3, TIM10, YHK8, YHR054C, SAE3, IPI1, RPF1, BIG1, ECM14, WSS1, SPO16, PRP8, NMD3, ROF1, RPN10, FLX1, MET18, ICE2, FIS1, DAL3, GTT1, PRP21, YJL193W,
CPS1, SET2, FBP26, APL1, ILV3, PET191, NUP85, YJR114W, ILM1, NMD5, URA1, HYM1, ASH1, MRP8, OCT1, MYO3, SBA1, CAB3, MDM35, CSE4, YSR3, KTR2, HSU1, YLL053C, SDH2,
RIX7, GPI13, LMO1, IZH3, FYV7, LAM6, IOC2, ACE2, SEC10, EMG1, MDL1, HMX1, ECM22, GSY2, RPS28B, DCK1, DAT1, CGI121, TRM9, ERG5, PEX9, UBC7, YMR027W, SEN15, SPG5,
RNT1, TDA1, GOT1, GSR1, PRE5, ABH1, MID1, MRPL17, CSL4, ELA1, IES2, RHO5, TOM22, SWS2, RPL16B, SNI445, SAM50, ZNG1, ZRG17, AIF1, CSS3, MSN1, NDJ1, IRA2, GSH2,
PRE6, MSE1, TSR4, IZH2, DDL1, STI1, HMS1, BAG7, MRPL23, FYV12, AIM41, ISW2, SFG1, CIR2, PDE2, FAS2, RKM1, ETL1, PRM3, RTT10, NIP100, MRX4, SET6, SVS1, KES1,
RPL5, YPL068C, RQC2, CIT3, AIM45, HAL1, CMR3, YMC1, YPR063C, UBA3, ASR1, RPL11A, PRE2, HOB2, RHO1, BET2, SPC72, RBG1, NTG1, YAR068W, RTG3, MRX3, RPL32, MAP2, HTB2,
IPP1, YBR013C, RKM3, SIP4, LOG1, YJL043W, YHR022C-A, YMR247W-A, YPL152W-A, YPL119C-A, YJL047C-A, YDR261W-B

Microarray analysis - WT vs TF Deletion (indirect evidence; Sanz 2012, PMID 22621902). Strain BY4741. Condition: Grown overnight in YPD liquid media at 220 rpm and 24°C to an OD600 ~ 0.8–1. The culture was refreshed to OD600 = 0.2 in YPD, grown for an additional 2 h in the presence of 30 µg/ml of Congo Red. Transcription factor gene deletion. Genes negatively regulated (45):
YBR184W, KTA1, BRE1, SIT4, EHD3, TRS85, CFT1, CDC40, HMF1, FMP32, MCM6, LCL3, PMC1, RPN14, NQM1, NOP7, NPR3, REC104, RSM25, CBR1, MGA2, ACO2, LSB6, TRP3, LOS1,
NUP133, YLR031W, RPL22A, MIM2, SWI6, BLS1, PUN1, NDI1, VRL1, CLN1, EFR3, ADH2, AHC1, DFG16, STE4, MCM4, ATG13, SPO7, UIP3, YLR264C-A

Systematic name: YPL089C
Product: Rlm1p
